Pathway figure: The hexosamine biosynthetic pathway and protein O-GlcNAcylation
Paper: O-GlcNAcylation: A New Cancer Hallmark?. Yann Fardini, et al. Front Endocrinol (Lausanne). 2013;4:99. PMC3740238, F1

Caption: The hexosamine biosynthetic pathway and protein O-GlcNAcylation. The hexosamine biosynthetic pathway (HBP) controls O-GlcNAc glycosylation (O-GlcNAcylation) of nuclear and cytosolic proteins. This dynamic and reversible post-translational modification controls activity, localization, or stability of substrate proteins, according to the rate of glucose availability. A fraction (2–3%) of glucose entering the cell is directed to the HBP. In this pathway, fructose-6-phosphate is converted to glucosamine-6-phosphate by the glutamine:fructose-6-phosphate amidotransferase (GFAT), the rate-limiting enzyme of the pathway. After a subset of reactions, UDP-N-acetylglucosamine (UDP-GlcNAc) is generated and used by the O-GlcNAc-transferase (OGT) as a substrate to add GlcNAc to serine or threonine residues of target proteins. O-GlcNAc moiety is removed from O-GlcNAc-modified proteins by the O-GlcNAcase (OGA). Experimentally, the level of O-GlcNAc-modified proteins in cells can be manipulated by exposing cells to high glucose concentrations or to glucosamine which enters the HBP downstream the rate-limiting GFAT-mediated reaction, as glucosamine-6-phosphate. In addition, OGA can be inhibited by pharmacological agents such as O-[2-acetamid-O-2-deoxy-D-glucopyranosylidene] amino-N-phenylcarbamate (PUGNAc) or 1,2-dideoxy-2′-propyl-alpha-d-glucopyranoso-[2,1-D]-Delta 2′-thiazoline (NButGT), resulting in an accumulation of O-GlcNAc-modified proteins in the cell.
